N-methyl-2-oxoglutaramate methylamidohydrolase
KEGG reaction R01587

Equation:
N-Methyl-2-oxoglutaramate + H2O <=> Methylamine + 2-Oxoglutarate

Compounds:
  H2O (C00001, H2O)
  2-Oxoglutarate (C00026, C5H6O5)
  Methylamine (C00218, CH5N)
  N-Methyl-2-oxoglutaramate (C03623, C6H9NO4)

Substrate-product pairs:
  2-Oxoglutarate / N-Methyl-2-oxoglutaramate (RC00090)
  Methylamine / N-Methyl-2-oxoglutaramate (RC00555)

Enzymes:
  N-methyl-2-oxoglutaramate hydrolase (EC 3.5.1.36)

Cross-references:
  RHEA: 24111
